Tetrachlorodibenzodioxin
Sebastes schlegelii, Comparative Toxicogenomics Database, MeSH D013749

Tetrachlorodibenzodioxin results in increased expression of mRNA:
- AHR2 (PMID 34651326)
